An enzyme

[Reaction]
  ATP + UDP-N-acetyl-alpha-D-muramoyl-L-alanine + D-glutamate = ADP + phosphate + UDP-N-acetyl-alpha-D-muramoyl-L-alanyl-D-glutamate

[Reactions in KEGG]
  ATP + UDP-N-acetylmuramoyl-L-alanine + D-Glutamate <=> ADP + Orthophosphate + UDP-N-acetylmuramoyl-L-alanyl-D-glutamate (R02783)

[Substrates]
  ATP; UDP-N-acetyl-alpha-D-muramoyl-L-alanine; D-glutamate

[Products]
  ADP; phosphate; UDP-N-acetyl-alpha-D-muramoyl-L-alanyl-D-glutamate

[Pathways]
  D-Amino acid metabolism (map00470)
  Peptidoglycan biosynthesis (map00550)
  Metabolic pathways (map01100)

The enzyme described above: UDP-N-acetylmuramoyl-L-alanine---D-glutamate ligase
EC 6.3.2.9
Class: Ligases > Forming carbon-nitrogen bonds > Acid-D-amino-acid ligases (peptide synthases)
Systematic name: UDP-N-acetyl-alpha-D-muramoyl-L-alanine:D-glutamate ligase (ADP-forming)
Also called: MurD synthetase; UDP-N-acetylmuramoyl-L-alanyl-D-glutamate synthetase; uridine diphospho-N-acetylmuramoylalanyl-D-glutamate synthetase; D-glutamate-adding enzyme; D-glutamate ligase; UDP-Mur-NAC-L-Ala:D-Glu ligase; UDP-N-acetylmuramoyl-L-alanine:glutamate ligase (ADP-forming); UDP-N-acetylmuramoylalanine---D-glutamate ligase; UDP-N-acetylmuramoyl-L-alanine:D-glutamate ligase (ADP-forming)

[Comment]
  Involved in the synthesis of a cell-wall peptide in bacteria.

[Orthologs]
  UDP-N-acetylmuramoylalanine--D-glutamate ligase (murD, K01925): E. coli murD

[History]
  EC 6.3.2.9 created 1965, modified 2002

[References]
  Ito E and Strominger JL. Enzymatic synthesis of the peptide in bacterial uridine nucleotides. I. Enzymatic addition of L-alanine, D-glutamic acid, and L-lysine. J Biol Chem 237:2689-2695 (1962)
  van Heijenoort J. Recent advances in the formation of the bacterial peptidoglycan monomer unit. Nat Prod Rep 18:503-19 (2001) PMID:11699883
